MNXR114689: (R)-2-aza-beta-tyrosine:[peptidyl-carrier protein] ligase (AMP-forming)

Reaction: diphosphate (MNXM11) + (R)-2-Aza-beta-tyrosyl-[pcp] (MNXM163991) + AMP (MNXM728294) = Peptidyl-carrier protein (MNXM162583) + (3R)-3-Amino-3-(5-hydroxy-2-pyridinyl)propanoic acid (MNXM163990) + ATP (MNXM3)
Not balanced or not checked.
Compounds:
- diphosphate (MNXM11; chebi:33019), HO7P2, charge -3, SMILES [H]OP(=O)([O-])OP(=O)([O-])[O-]
- (R)-2-Aza-beta-tyrosyl-[pcp] (MNXM163991; keggC:C21327), C8H9N2O2S*, charge 0, SMILES [*]SC(=O)C[C@@H](N)C1=NC=C(O)C=C1
- AMP (MNXM728294; chebi:456215), C10H12N5O7P, charge -2, SMILES NC1=NC=NC2=C1N=CN2[C@@H]1O[C@H](COP(=O)([O-])[O-])[C@@H](O)[C@H]1O
- Peptidyl-carrier protein (MNXM162583; keggC:C21097), H4S*, charge 0, SMILES [H]S[*]([H])([H])[H]
- (3R)-3-Amino-3-(5-hydroxy-2-pyridinyl)propanoic acid (MNXM163990; chebi:181407), C8H10N2O3, charge 0, SMILES N[C@H](CC(=O)O)C1=NC=C(O)C=C1
- ATP (MNXM3; chebi:30616), C10H12N5O13P3, charge -4, SMILES NC1=NC=NC2=C1N=CN2[C@@H]1O[C@H](COP(=O)([O-])OP(=O)([O-])OP(=O)([O-])[O-])[C@@H](O)[C@H]1O
EC numbers: 6.2.1.-

The same reaction in each source database:
- KEGG R11392 ((R)-2-aza-beta-tyrosine:[peptidyl-carrier protein] ligase (AMP-forming)): ATP + (R)-2-Aza-beta-tyrosine + Peptidyl-carrier protein <=> AMP + Diphosphate + (R)-2-Aza-beta-tyrosyl-[pcp]
